C8x-C8y:*-C1x:C8x+C8y-C8y+C8y; C8x-C8y:*-O1a:C8x+C8y-C8y+C8y; N1a-N1x:*-C1x:C1b-C1x; O1a-O2a:*-C1a:C8y-C8y; O1a-O2a:*-C1a:C8y-C8y
KEGG reaction class RC02204 (atom-type changes at the reaction centre, the different atoms and the matched atoms)
